Ang3 (MGI:MGI:1201793)
GO-CAM causal activity model. Organism: Mus musculus.

Annotated activities:
- Ang3 has RNA nuclease activity [direct assay: PMID 23170778]